2-amino-3-methylimidazo(4,5-f)quinoxaline
Homo sapiens, Comparative Toxicogenomics Database, MeSH C432523

2-amino-3-methylimidazo(4,5-f)quinoxaline results in decreased activity of protein:
- SLC22A2, SLC22A3 (PMID 30189235)

2-amino-3-methylimidazo(4,5-f)quinoxaline results in increased expression of protein modified form:
- H2AX (PMID 28160022)

Interactions in context:
- CYP1A2 protein results in increased metabolism of and results in increased susceptibility to 2-amino-3-methylimidazo(4,5-f)quinoxaline (PMID 28160022)
- NAT2 protein results in increased metabolism of and results in increased susceptibility to 2-amino-3-methylimidazo(4,5-f)quinoxaline (PMID 28160022)
- 2-amino-3-methylimidazo(4,5-f)quinoxaline inhibits the reaction [SLC22A2 protein results in increased import of 4-(4-(dimethylamino)styryl)-1-methylpyridinium iodide] (PMID 30189235)
- 2-amino-3-methylimidazo(4,5-f)quinoxaline inhibits the reaction [SLC22A3 protein results in increased import of 4-(4-(dimethylamino)styryl)-1-methylpyridinium iodide] (PMID 30189235)
